IL20RA: pathway-derived functional interactions
Reactome functional interaction network. Organism: Homo sapiens.

IL20RA acts on [catalysis] IRS1, IRS2, PIK3CB, SHC1, SLA2, SOS1, SOS2.
IL20RA is functionally linked, without direction, to [same complex, shared input] CXCL8, CXCR2, IL10RB, IL12RB1, IL12RB2, IL15, IL19, IL20, IL20RB, IL21, IL24, IL26, IL2RB, IL6ST, JAK1, STAT1, STAT3, TYK2.